EC 2.4.1.160: pyridoxine 5'-O-beta-D-glucosyltransferase

Reaction catalysed:
- pyridoxine + UDP-alpha-D-glucose = 5'-O-beta-D-glucosylpyridoxine + UDP + H(+)
Other names: UDP-glucose-pyridoxine glucosyltransferase
Comments:
- 4'-deoxypyridoxine and pyridoxamine can also act as acceptors, more slowly.
Class: Transferases (EC 2.-.-.-) > Glycosyltransferases (EC 2.4.-.-) > Hexosyltransferases (EC 2.4.1.-)
Rhea reactions: pyridoxine + UDP-alpha-D-glucose = 5'-O-beta-D-glucosylpyridoxine + UDP + H(+) (RHEA:20177)
